7-cyano-7-deazaguanine biosynthesis in Staphylococcus aureus (strain N315)

Class: Purine metabolism

Member: 7-cyano-7-deazaguanine synthase, gene queC (SA0667), UniProt Q7A6U7, EC 6.3.4.20
  7-carboxy-7-carbaguanine + NH4(+) + 2 ATP => 7-cyano-7-carbaguanine + 2 AMP + 2 diphosphate + 2 H(+) [RHEA:27982]
  7-carboxy-7-carbaguanine + ATP + H(+) => 7-carboxyadenylyl-7-carbaguanine + diphosphate [RHEA:85175]
  7-carboxyadenylyl-7-carbaguanine + NH4(+) => 7-amido-7-carbaguanine + AMP + 2 H(+) [RHEA:85179]
  7-amido-7-carbaguanine + ATP => 7-iminomethyladenylyl-7-carbaguanine + diphosphate [RHEA:85183]
  7-iminomethyladenylyl-7-carbaguanine => 7-cyano-7-carbaguanine + AMP + H(+) [RHEA:85187]
  Cofactors: Zn(2+)
  Function: Catalyzes the ATP-dependent conversion of 7-carboxy-7-deazaguanine (CDG) to 7-cyano-7-deazaguanine (preQ(0)).
  Evidence for the pathway: by sequence model
